nicotinamide-beta-riboside
Homo sapiens, Comparative Toxicogenomics Database, MeSH C018613

Interactions in context:
- chrysoeriol inhibits the reaction [[NQO2 protein results in increased oxidation of nicotinamide-beta-riboside] which results in increased reduction of Ubiquinone Q2] (PMID 20399199)
- chrysoeriol inhibits the reaction [[NQO2 protein results in increased oxidation of nicotinamide-beta-riboside] which results in increased reduction of Vitamin K 3] (PMID 20399199)
- Melatonin inhibits the reaction [[NQO2 protein results in increased oxidation of nicotinamide-beta-riboside] which results in increased reduction of Ubiquinone Q2] (PMID 20399199)
- Melatonin inhibits the reaction [[NQO2 protein results in increased oxidation of nicotinamide-beta-riboside] which results in increased reduction of Vitamin K 3] (PMID 20399199)
- N-(2-(2-methoxy-6H-dipyrido(2,3-a-3,2-e)pyrrolizin-11-yl)ethyl)-2-furamide inhibits the reaction [[NQO2 protein results in increased oxidation of nicotinamide-beta-riboside] which results in increased reduction of Ubiquinone Q2] (PMID 20399199)
- N-(2-(2-methoxy-6H-dipyrido(2,3-a-3,2-e)pyrrolizin-11-yl)ethyl)-2-furamide inhibits the reaction [[NQO2 protein results in increased oxidation of nicotinamide-beta-riboside] which results in increased reduction of Vitamin K 3] (PMID 20399199)
- NQO2 protein results in increased oxidation of nicotinamide-beta-riboside (PMID 20399199)
- NQO2 protein results in increased oxidation of nicotinamide-beta-riboside metabolite (PMID 29281794)
- [NQO2 protein results in increased oxidation of nicotinamide-beta-riboside] which results in increased reduction of 2,6-Dichloroindophenol (PMID 20399199)
- [NQO2 protein results in increased oxidation of nicotinamide-beta-riboside] which results in increased reduction of Ubiquinone Q1 (PMID 20399199)
- [NQO2 protein results in increased oxidation of nicotinamide-beta-riboside] which results in increased reduction of Ubiquinone Q2 (PMID 20399199)
- [NQO2 protein results in increased oxidation of nicotinamide-beta-riboside] which results in increased reduction of Vitamin K 3 (PMID 20399199)
- Resveratrol inhibits the reaction [[NQO2 protein results in increased oxidation of nicotinamide-beta-riboside] which results in increased reduction of Ubiquinone Q2] (PMID 20399199)
- Resveratrol inhibits the reaction [[NQO2 protein results in increased oxidation of nicotinamide-beta-riboside] which results in increased reduction of Vitamin K 3] (PMID 20399199)

Effects on cell and tissue processes:
- nicotinamide-beta-riboside inhibits the reaction [N-(4-(1-benzoylpiperidin-4-yl)butyl)-3-(pyridin-3-yl)acrylamide results in increased alpha-tubulin acetylation], in HEK293 Cells (PMID 24814981)
